Relations of Homo sapiens XAGE5 in Comparative Toxicogenomics Database, through Pathway Commons

XAGE5 is affected by aflatoxin B1 [PMID 27153756]; benzo[a]pyrene [PMID 27901495]; valproic acid [PMID 29154799].